Type: protein
Organism: Homo sapiens

Targets:
- [this protein] is a component of Adrenomedullin receptor AM1 complex (complex). PMID 12196109
- [this protein] is a component of Amylin receptor 2 complex (complex). PMID 35324283

Regulator: RAMP2
Identifier: O60895
Protein name: Receptor activity-modifying protein 2